Reaction catalysed:
- D-ribose 5-phosphate + ATP + H(+) = ADP-D-ribose + diphosphate
Rhea reactions: D-ribose 5-phosphate + ATP + H(+) = ADP-D-ribose + diphosphate (RHEA:50248)
Cofactors recorded on its proteins: Mg(2+) (4)

Swiss-Prot proteins (4 in 4 organisms):
- Homo sapiens (Human): NUDT5 (Q9UKK9)
- Mus musculus (Mouse): Nudt5 (Q9JKX6)
- Pongo abelii (Sumatran orangutan) (Pongo pygmaeus abelii): NUDT5 (Q5RCY2)
- Rattus norvegicus (Rat): Nudt5 (Q6AY63)

This is EC 2.7.7.96, ADP-D-ribose pyrophosphorylase.
Other names: diphosphate adenylyltransferase; diphosphate--ADP-D-ribose adenylyltransferase; NUDIX5
Class: Transferases (EC 2.-.-.-) > Transferring phosphorus-containing groups (EC 2.7.-.-) > Nucleotidyltransferases (EC 2.7.7.-)
Comments:
- The human enzyme produces ATP in nuclei in situations of high energy demand, such as chromatin remodeling.
- The reaction is dependent on the presence of diphosphate.
- In its absence the enzyme catalyzes the reaction of EC 3.6.1.13. cf. EC 2.7.7.35.
